Pathway figure: Schematic representation of sulfides (H2S) synthesis and oxidation pathways
Paper: The Role of Sulfide Oxidation Impairment in the Pathogenesis of Primary CoQ Deficiency. Catarina M. Quinzii, et al. Front Physiol. 2017;8:525. PMC5525000, F1
Text mining of the figure suggests these Homo sapiens genes: CAT, CBS, SQOR, GSS, TST
Text mining of the figure suggests these Mus musculus genes: Cat, Cbs, hs, Sqor, Gss, gs, Gs, Tst

Caption: Schematic representation of sulfides (H2S) synthesis and oxidation pathways. The enzymes involve in the trans-sulfuration pathway are cystathionine β-synthase (CBS), cystathionine γ-lyase (CSE), and PLP-independent 3-mercaptopyruvate sulfurtransferase (3MST). The enzymes involved in the mitochondrial H2S oxidation pathway are sulfide:quinone oxidoreductase (SQOR), sulfur dioxygenase (SDO; also known as ETHE1 or persulfide dioxygenase), sulfite oxidase (SO), thiosulfate sulfurtransferase or rhodanese (TST), and thiosulfate reductase (TR) (Tables , ).
